Drying Process and High Hydrostatic Pressure on Extraction of Antioxidant Ergothioneine from Pleurotus citrinopileatus Singer
Effects of Drying Process and High Hydrostatic Pressure on Extraction of Antioxidant Ergothioneine from Pleurotus citrinopileatus Singer. Changge Zhang, et al. Foods. 2024 Mar;13(6). PMC10969866, F4

EGT synthesis pathway in fungi
